Conradie2010_RPControl_CellCycle (BioModels BIOMD0000000265)

Organism: Mammalia
Publication: PMID 20015233
Annotated as: GO:0031575

This model is from the article:
Restriction point control of the mammalian cell cycle via the cyclin E/Cdk2:p27 complex.
Conradie R, Bruggeman FJ, Ciliberto A, Csikász-Nagy A, Novák B, Westerhoff HV, Snoep JL FEBS J.2010 Jan; 277(2): 357-67 20015233,
Abstract:
Numerous top-down kinetic models have been constructed to describe the cell cycle. These models have typically been constructed, validated and analyzed using model species (molecular intermediates and proteins) and phenotypic observations, and therefore do not focus on the individual model processes (reaction steps). We have developed a method to: (a) quantify the importance of each of the reaction steps in a kinetic model for the positioning of a switch point [i.e. the restriction point (RP)]; (b) relate this control of reaction steps to their effects on molecular species, using sensitivity and co-control analysis; and thereby (c) go beyond a correlation towards a causal relationship between molecular species and effects. The method is generic and can be applied to responses of any type, but is most useful for the analysis of dynamic and emergent responses such as switch points in the cell cycle. The strength of the analysis is illustrated for an existing mammalian cell cycle model focusing on the RP [Novak B, Tyson J (2004) J Theor Biol230, 563-579]. The reactions in the model with the highest RP control were those involved in: (a) the interplay between retinoblastoma protein and E2F transcription factor; (b) those synthesizing the delayed response genes and cyclin D/Cdk4 in response to growth signals; (c) the E2F-dependent cyclin E/Cdk2 synthesis reaction; as well as (d) p27 formation reactions. Nine of the 23 intermediates were shown to have a good correlation between their concentration control and RP control. Sensitivity and co-control analysis indicated that the strongest control of the RP is mediated via the cyclin E/Cdk2:p27 complex concentration. Any perturbation of the RP could be related to a change in the concentration of this complex; apparent effects of other molecular species were indirect and always worked through cyclin E/Cdk2:p27, indicating a causal relationship between this complex and the positioning of the RP.
The rate constants presented in the paper have units [per tenth of an hour] and have been changed here to [per hour] (e.g. k16 = 0.25 not 0.025); for further confirmation of the correctness of this change, see the original model (Novak, J Theor Biol 2004 230:563).

Compartments: cell (size 1) GO:0005622

Species
- Cdc20: symbol CDc20; initial 0.00220177; UniProt P26309 CDC20
- Cdh1: symbol CDh1; initial 0.000653278; UniProt P12830 CDH1
- cyclin A:Cdk2: symbol CYCA; initial 1.4094; UniProt P24941 CDK2; InterPro IPR015453
- cyclin B:Cdk2: symbol CYCB; initial 2.72898; UniProt P24941 CDK2; InterPro IPR015454
- cyclin D:Cdk2: symbol CYCD; initial 0.43929; UniProt P24941 CDK2; InterPro IPR015451
- cyclin E:Cdk2: symbol CYCE; initial 0.0229112; UniProt P24864 CCNE1; UniProt P24941 CDK2
- delayed-response genes: symbol DRG; initial 0.900533
- E2F: symbol var2; initial 0.989986; UniProt Q01094 E2F1
- E2F:Rb: symbol var5; initial 0.00478911; UniProt Q01094 E2F1; UniProt P06400 RB1
- early-response genes: symbol ERG; initial 0.0121809
- general machinery for protein synthesis: symbol GM; initial 1.35565
- hypophosphorylated Rb: symbol var1; initial 9.97574; UniProt P06400 RB1
- inactive Cdc20: symbol CDc20T; initial 2.36733; UniProt P26309 CDC20
- mass: symbol MASS; initial 1.68776; GO:0016049
- P27: initial 0.00922806; UniProt P46527 CDKN1B
- P27:cyclin A:Cdk2: symbol CA; initial 0.0356927; UniProt P46527 CDKN1B; UniProt P24941 CDK2; InterPro IPR015453
- P27:cyclin D:Cdk2: symbol CD; initial 0.010976; UniProt P46527 CDKN1B; UniProt P24941 CDK2; InterPro IPR015451
- P27:cyclin E:Cdk2: symbol CE; initial 0.000542587; UniProt P46527 CDKN1B; UniProt P24864 CCNE1; UniProt P24941 CDK2
- phosphorylated E2F: symbol var3; initial 3.98594; UniProt Q01094 E2F1
- phosphorylated E2F:Rb: symbol var6; initial 0.0192822; UniProt Q01094 E2F1; UniProt P06400 RB1
- phosphorylated intermediary enzyme: symbol IEP; initial 0.154655; GO:0005680
- PPX: initial 1; UniProt P38698 PPX1
- retinoblastoma protein (Rb): symbol var4; initial 0.000190871; UniProt P06400 RB1

Reactions
1. v1: early-response genes => (nothing)
   rate = k16 * ERG
   with k16 = 0.25 per hour
2. v2: delayed-response genes => (nothing)
   rate = k18 * DRG
   with k18 = 10 per hour
3. v3: P27:cyclin D:Cdk2 <=> P27
   rate = K10 * CD
4. v4: cyclin D:Cdk2 => (nothing)
   rate = K10 * CYCD
5. v5: cyclin E:Cdk2 + P27 <=> P27:cyclin E:Cdk2
   rate = K25 * CYCE * P27
6. v6: cyclin A:Cdk2 + P27 <=> P27:cyclin A:Cdk2
   rate = K25 * CYCA * P27
7. v7: cyclin D:Cdk2 + P27 <=> P27:cyclin D:Cdk2
   rate = k24 * CYCD * P27
   with k24 = 1000 per hour
8. v8: P27:cyclin D:Cdk2 <=> cyclin D:Cdk2 + P27
   rate = k24r * CD
   with k24r = 10 per hour
9. v9: cyclin A:Cdk2 => (nothing)
   modifier: Cdc20 (raises the rate)
   rate = K30 * CDc20 * CYCA
10. v10: P27:cyclin A:Cdk2 <=> P27
   modifier: Cdc20 (raises the rate)
   rate = K30 * CA * CDc20
11. v11: P27:cyclin E:Cdk2 <=> cyclin E:Cdk2 + P27
   rate = K25R * CE
12. v12: P27:cyclin A:Cdk2 <=> cyclin A:Cdk2 + P27
   rate = K25R * CA
13. v13: P27:cyclin E:Cdk2 <=> P27
   modifiers: cyclin B:Cdk2 (raises the rate), cyclin A:Cdk2 (raises the rate), cyclin E:Cdk2 (lowers the rate)
   rate = V8 * CE
14. v14: cyclin E:Cdk2 => (nothing)
   modifiers: cyclin B:Cdk2 (raises the rate), cyclin A:Cdk2 (raises the rate), P27:cyclin E:Cdk2 (lowers the rate)
   rate = V8 * CYCE
15. v15: P27 => (nothing)
   modifiers: cyclin A:Cdk2 (raises the rate), cyclin B:Cdk2 (raises the rate), cyclin E:Cdk2 (raises the rate)
   rate = V6 * P27
16. v16: P27:cyclin E:Cdk2 <=> cyclin E:Cdk2
   modifiers: cyclin A:Cdk2 (raises the rate), cyclin B:Cdk2 (raises the rate)
   rate = V6 * CE
17. v17: P27:cyclin D:Cdk2 <=> cyclin D:Cdk2
   modifiers: cyclin A:Cdk2 (raises the rate), cyclin B:Cdk2 (raises the rate), cyclin E:Cdk2 (raises the rate)
   rate = V6 * CD
18. v18: P27:cyclin A:Cdk2 <=> cyclin A:Cdk2
   modifiers: cyclin B:Cdk2 (raises the rate), cyclin E:Cdk2 (raises the rate)
   rate = V6 * CA
19. v19: cyclin B:Cdk2 => (nothing)
   modifiers: Cdc20 (raises the rate), Cdh1 (raises the rate)
   rate = V2 * CYCB
20. v20: (nothing) => Cdh1
   modifier: Cdc20 (raises the rate)
   rate = (K3a + K3 * CDc20) * (1 - CDh1) / (1 + J3 - CDh1)
   with J3 = 0.01, K3 = 140 per hour, K3a = 7.5 per hour
21. v21: Cdh1 => (nothing)
   modifiers: cyclin A:Cdk2 (raises the rate), cyclin B:Cdk2 (raises the rate), cyclin E:Cdk2
   rate = V4 * CDh1 / (J4 + CDh1)
   with J4 = 0.01
22. v22: PPX => (nothing)
   rate = K34 * PPX
   with K34 = 0.05 per hour
23. v23: (nothing) => phosphorylated intermediary enzyme
   modifier: cyclin B:Cdk2 (raises the rate)
   rate = K31 * CYCB * (1 - IEP) / (1 + J31 - IEP)
   with J31 = 0.01, K31 = 0.7 per hour
24. v24: phosphorylated intermediary enzyme => (nothing)
   modifier: PPX (raises the rate)
   rate = K32 * IEP * PPX / (J32 + IEP)
   with J32 = 0.01, K32 = 1.8 per hour
25. v25: inactive Cdc20 => (nothing)
   rate = K12 * CDc20T
26. v26: (nothing) => Cdc20
   modifiers: inactive Cdc20 (raises the rate), phosphorylated intermediary enzyme (raises the rate)
   rate = K13 * (-CDc20 + CDc20T) * IEP / (J13 - CDc20 + CDc20T)
   with J13 = 0.005, K13 = 5 per hour
27. v27: Cdc20 => (nothing)
   rate = K14 * CDc20 / (J14 + CDc20)
   with J14 = 0.005, K14 = 2.5 per hour
28. v28: Cdc20 => (nothing)
   rate = K12 * CDc20
29. v29: E2F:Rb <=> hypophosphorylated Rb + E2F
   modifiers: cyclin A:Cdk2 (raises the rate), cyclin B:Cdk2 (raises the rate), P27:cyclin D:Cdk2 (raises the rate), cyclin D:Cdk2 (raises the rate), cyclin E:Cdk2 (raises the rate)
   rate = K20 * (LA * CYCA + LB * CYCB + LD * (CD + CYCD) + LE * CYCE) * var5
30. v30: phosphorylated E2F:Rb <=> hypophosphorylated Rb + phosphorylated E2F
   modifiers: cyclin A:Cdk2 (raises the rate), cyclin B:Cdk2 (raises the rate), P27:cyclin D:Cdk2 (raises the rate), cyclin D:Cdk2 (raises the rate), cyclin E:Cdk2 (raises the rate)
   rate = K20 * (LA * CYCA + LB * CYCB + LD * (CD + CYCD) + LE * CYCE) * var6
31. v31: (nothing) => general machinery for protein synthesis
   modifier: mass (raises the rate)
   rate = K27 * MASS * r31switch
   with K27 = 0.2 per hour
32. v32: general machinery for protein synthesis => (nothing)
   rate = K28 * GM
   with K28 = 0.2 per hour
33. v33: (nothing) => mass
   modifier: general machinery for protein synthesis (raises the rate)
   rate = eps * MU * GM
   with MU = 0.061 per hour
34. v34: (nothing) => early-response genes
   modifier: delayed-response genes (lowers the rate)
   rate = eps * k15 / (1 + DRG^2 / J15^2)
   with J15 = 0.1, k15 = 0.25 per hour
35. v35: (nothing) => inactive Cdc20
   modifier: cyclin B:Cdk2 (raises the rate)
   rate = eps * (K11a + K11 * CYCB)
   with K11 = 1.5 per hour, K11a = 0 per hour
36. v36: (nothing) => cyclin A:Cdk2
   modifiers: mass (raises the rate), E2F (raises the rate)
   rate = eps * K29 * MASS * var2
   with K29 = 0.05 per hour
37. v37: (nothing) => PPX
   rate = eps * K33
   with K33 = 0.05 per hour
38. v38: (nothing) => cyclin E:Cdk2
   modifier: E2F (raises the rate)
   rate = eps * (K7a + K7 * var2)
   with K7 = 0.6 per hour, K7a = 0 per hour
39. v39: (nothing) => cyclin D:Cdk2
   modifier: delayed-response genes (raises the rate)
   rate = eps * K9 * DRG
   with K9 = 2.5 per hour
40. v40: (nothing) => P27
   rate = eps * K5
   with K5 = 20 per hour
41. v41: (nothing) => delayed-response genes
   modifier: early-response genes (raises the rate)
   rate = eps * (k17 * DRG^2 / (J17^2 * (1 + DRG^2 / J17^2)) + k17a * ERG)
   with J17 = 0.3, k17 = 10 per hour, k17a = 0.35 per hour
42. v42: (nothing) => cyclin B:Cdk2
   rate = eps * (K1a + K1 * CYCB^2 / (J1^2 * (1 + CYCB^2 / J1^2)))
   with J1 = 0.1, K1 = 0.6 per hour, K1a = 0.1 per hour
43. v43: retinoblastoma protein (Rb) <=> hypophosphorylated Rb
   modifiers: cyclin A:Cdk2 (raises the rate), cyclin B:Cdk2 (raises the rate), P27:cyclin D:Cdk2 (raises the rate), cyclin D:Cdk2 (raises the rate), cyclin E:Cdk2 (raises the rate)
   rate = K20 * (LA * CYCA + LB * CYCB + LD * (CD + CYCD) + LE * CYCE) * var4
44. v44: hypophosphorylated Rb <=> retinoblastoma protein (Rb)
   modifiers: cyclin B:Cdk2 (lowers the rate), cyclin A:Cdk2 (lowers the rate), cyclin E:Cdk2 (lowers the rate)
   rate = (K19 * PP1A + K19a * (PP1T - PP1A)) * var1
   with K19 = 20 per hour, K19a = 0 per hour
45. v45: E2F:Rb <=> E2F + retinoblastoma protein (Rb)
   rate = K26R * var5
46. v46: E2F <=> phosphorylated E2F
   modifiers: cyclin A:Cdk2 (raises the rate), cyclin B:Cdk2 (raises the rate)
   rate = (K23a + K23 * (CYCA + CYCB)) * var2
47. v47: phosphorylated E2F <=> E2F
   rate = K22 * var3
48. v48: E2F + retinoblastoma protein (Rb) <=> E2F:Rb
   rate = K26 * var2 * var4
49. v49: phosphorylated E2F:Rb <=> phosphorylated E2F + retinoblastoma protein (Rb)
   rate = K26R * var6
50. v50: phosphorylated E2F + retinoblastoma protein (Rb) <=> phosphorylated E2F:Rb
   rate = K26 * var3 * var4
51. v51: phosphorylated E2F:Rb <=> E2F:Rb
   rate = K22 * var6
52. v52: E2F:Rb <=> phosphorylated E2F:Rb
   modifiers: cyclin A:Cdk2 (raises the rate), cyclin B:Cdk2 (raises the rate)
   rate = (K23a + K23 * (CYCA + CYCB)) * var5

Rules and equations
- PP1A = PP1T / (1 + K21 * (FB * CYCB + FE * (CYCA + CYCE)))
- V2 = K2aa * CDc20 + K2a * (1 - CDh1) + K2 * CDh1
- V4 = K4 * (GA * CYCA + GB * CYCB + GE * CYCE)
- V6 = K6a + K6 * (HA * CYCA + HB * CYCB + HE * CYCE)
- V8 = K8a + K8 * (YB * CYCB + YE * (CYCA + CYCE)) / (CYCET + J8)
- CYCET = CE + CYCE
- CYCDT = CD + CYCD
- CYCAT = CA + CYCA
- P27T = CA + CD + CE + P27

Parameters
Flag = 1; r31switch = 1; K10 = 5 per hour; K8a = 0.1 per hour; K8 = 2 per hour; K25 = 1000 per hour; K25R = 10 per hour; J8 = 0.1; YE = 1; YB = 0.05; K30 = 20 per hour; K2a = 0.05 per hour
K2 = 20 per hour; K2aa = 1 per hour; K6a = 10 per hour; K6 = 100 per hour; HE = 0.5; HB = 1; HA = 0.5; RBT = 10; LD = 3.3; LE = 5; LB = 5; LA = 3
K20 = 10 per hour; K21 = 1; PP1T = 1; FE = 25; FB = 2; K4 = 40 per hour; GE = 0; GB = 1; GA = 0.3; K12 = 1.5 per hour; E2FT = 5; K22 = 1 per hour
K23a = 0.005 per hour; K23 = 1 per hour; K26 = 10000 per hour; K26R = 200 per hour; eps = 1

Events
- r31Ifpart1: when (var4 + var5 + var6) * (var1 + var4 + var5 + var6)^(-1) > 0.8, set r31switch = 0
- r31Ifpart2: when (var4 + var5 + var6) * (var1 + var4 + var5 + var6)^(-1) < 0.8, set r31switch = 1
- divisionEvent: when CDh1 > 0.2 and Flag = 1, set GM = 0.5 * GM, MASS = 0.5 * MASS, Flag = 2
- checkEvent: when CDh1 < 0.2 and Flag = 2, set Flag = 1